Reaction: aklavinone = epsilon-rhodomycinone
Not balanced or not checked.
Compounds:
- aklavinone (MNXM6156; chebi:31181), C22H20O8, charge 0, SMILES CC[C@@]1(O)C[C@H](O)C2=C(C=C3C(=O)C4=C(C(=O)C3=C2O)C(O)=CC=C4)[C@H]1C(=O)OC
- epsilon-rhodomycinone (MNXM6478; chebi:75291), C22H20O9, charge 0, SMILES CC[C@@]1(O)C[C@H](O)C2=C(C(O)=C3C(=O)C4=C(C(=O)C3=C2O)C(O)=CC=C4)[C@H]1C(=O)OC

The same reaction in each source database:
- ModelSEED: Aklavinone = epsilon-Rhodomycinone

Names: aklavinone,NADPH:oxygen oxidoreductase; R06683
EC numbers: 1.14.13.-
Source identifiers: ModelSEED rxn04515
MetaNetX MNXR134712
